transcription factor 2, hepatocyte nuclear factor 1-beta
KEGG ortholog K08034
Symbol: TCF2, HNF1B

Pathways:
- Maturity onset diabetes of the young (map04950)

Diseases:
- Renal cell carcinoma (H00021)
- Type 2 diabetes mellitus (H00409)
- Maturity onset diabetes of the young (MODY) (H00410)
- Autosomal dominant tubulointerstitial kidney disease (H00541)

Functional classification:
- KEGG Orthology (KO) > Brite Hierarchies > Protein families: genetic information processing > Transcription factors
- Transcription factors > Eukaryotic type > Helix-turn-helix > Homeo domain POU

Genes in model organisms:
- Homo sapiens (human): HNF1B
- Mus musculus (house mouse): Hnf1b
- Rattus norvegicus (rat): Hnf1b
- Danio rerio (zebrafish): hnf1bb, hnf1ba

References:
- Bach I et al. Two members of an HNF1 homeoprotein family are expressed in human liver. Nucleic Acids Res 19:3553-9 (1991) PMID:1677179
- Poll AV et al. A vHNF1/TCF2-HNF6 cascade regulates the transcription factor network that controls generation of pancreatic precursor cells. Diabetes 55:61-9 (2006) doi:10.2337/diabetes.55.01.06.db05-0681
